# two-component system, NarL family, response regulator, fimbrial Z protein, FimZ
KEGG ortholog K07688
Symbol: fimZ

Pathways
* Two-component system (map02020)

Functional classification
* KEGG Orthology (KO) > Brite Hierarchies > Protein families: signaling and cellular processes > Two-component system
* Two-component system > NarL family > EvgS-EvgA (acid and drug tolerance)

Genes in model organisms
* Escherichia coli K-12 MG1655: fimZ

Cross-references
* COG: COG2197
* GO: 0000156

References
* Yeh KS et al. Construction and characterization of a fimZ mutant of Salmonella typhimurium. J Bacteriol 177:6861-5 (1995) PMID:7592479
